ModelSEED biochemistry: EC 1.6.99

16 reactions.

NADPH + H+ + A <=> NADP + AH2
  NADPH:acceptor oxidoreductase, rxn05797; EC 1.6.99.1; KEGG R00282; not balanced as written (MI:H:-2/N:-1/R:-1)
NADPH + H+ + Acceptor <=> NADP + Donor-H2
  NADPH2 diaphorase, rxn20268; EC 1.6.99.1; MetaCyc NADPH-DEHYDROGENASE-RXN; also called NADPH dehydrogenase; NADPH diaphorase; NADPH-dehydrogenase; NADPH-diaphorase; not balanced as written (CPDFORMERROR)
NADPH + Acceptor <=> NADP + Donor-H2
  NADPH dehydrogenase, rxn28024; EC 1.6.99.1; MetaCyc NADPH-DEHYDROGENASE-RXN; also called NADPH diaphorase; NADPH-dehydrogenase; NADPH-diaphorase; NADPH2 dehydrogenase; not balanced as written (CPDFORMERROR); obsolete duplicate of rxn20268
NADH + H+ + A <=> NAD + AH2
  NADH:acceptor oxidoreductase, rxn05796; EC 1.6.99.3, 1.6.99.5; KEGG R00281; also called R_NADH_acceptor_oxidoreductase; not balanced as written (MI:H:-2/N:-1/R:-1)
NADH + H+ + methylmenaquinone 7 <=> NAD + methymenaquinol 7
  NADH dehydrogenase (methylmenaquinone7 & no proton), rxn13728; EC 1.6.99.3; BiGG NADH14
NADH + H+ + Acceptor <=> NAD + Donor-H2
  DPNH diaphorase, rxn17260; EC 1.6.99.3; MetaCyc 1.6.99.5-RXN, NADH-DEHYDROGENASE-RXN; also called NADH dehydrogenase; NADH diaphorase; NADH hydrogenase; NADH oxidoreductase; not balanced as written (CPDFORMERROR)
NADH + Acceptor <=> NAD + Donor-H2
  NADH-DEHYDROGENASE-RXN.m, rxn28022; EC 1.6.99.3; MetaCyc 1.6.99.5-RXN, NADH-DEHYDROGENASE-RXN; also called DPNH diaphorase; NADH dehydrogenase; NADH diaphorase; NADH hydrogenase; not balanced as written (CPDFORMERROR); obsolete duplicate of rxn17260, rxn38180
NADH + H+ + A <=> NAD + AH2
  R_NADH_acceptor_oxidoreductase, rxn31393; EC 1.6.99.3, 1.6.99.5; KEGG R00281; also called NADH:acceptor oxidoreductase; not balanced as written (MI:H:-2/N:-1/R:-1); obsolete duplicate of rxn05796
NADH + Acceptor <=> NAD + Donor-H2
  NADH-DEHYDROGENASE-RXN.d, rxn38180; EC 1.6.99.3; MetaCyc 1.6.99.5-RXN, NADH-DEHYDROGENASE-RXN; also called DPNH diaphorase; NADH dehydrogenase; NADH diaphorase; NADH hydrogenase; not balanced as written (CPDFORMERROR); obsolete duplicate of rxn17260, rxn28022
NADH + H+ + Menadione <=> NAD + Menadiol
  NADH dehydrogenase (quinone), rxn20262; EC 1.6.99.5; MetaCyc NADH-DEHYDROGENASE-QUINONE-RXN; Rhea 69695, 69696, 69697, 69698
NADH + H+ + Menadione <=> NAD + Menadiol
  NADH dehydrogenase (quinone), rxn37692; EC 1.6.99.5; MetaCyc NADH-DEHYDROGENASE-QUINONE-RXN; Rhea 69695, 69696, 69697, 69698; obsolete duplicate of rxn20262
2 NADH + p-Benzosemiquinone => 2 NAD + H+ + Quinol
  NADH dehydrogenase (quinone), rxn39005; EC 1.6.99.5; not balanced as written (CI:3)
2 NADH + Ubiquinone-8 => 2 NAD + Ubiquinol-8
  NADH dehydrogenase (quinone), rxn39006; EC 1.6.99.5; not balanced as written (CI:2)
2 NADH + Ubiquinone-9 => 2 NAD + ubiquinol(9)
  NADH dehydrogenase (quinone), rxn39007; EC 1.6.99.5; not balanced as written (CI:2)
2 NADH + Ubidecarenone => 2 NAD + ubiquinol(10)
  NADH dehydrogenase (quinone), rxn39008; EC 1.6.99.5; not balanced as written (CI:2)
NADPH + H+ + Menaquinone 8 <=> NADP + Menaquinol 8
  NADPH Quinone Reductase (Menaquinone-8), rxn08978; EC 1.6.99.6; BiGG NADPHQR3; Rhea 29115, 29116, 29117, 29118